MNXR112653: R09216

Reaction: Benzo[a]pyrene-cis-11,12-dihydrodiol (MNXM10783) = 11,12-Dihydroxybenzo[a]pyrene (MNXM9660)
Not balanced or not checked.
Compounds:
- Benzo[a]pyrene-cis-11,12-dihydrodiol (MNXM10783; chebi:81635), C20H14O2, charge 0, SMILES O[C@@H]1C2=C3C(=CC=C2)C=CC2=CC4=C(C=CC=C4)C(=C23)[C@@H]1O
- 11,12-Dihydroxybenzo[a]pyrene (MNXM9660; chebi:81631), C20H12O2, charge 0, SMILES OC1=C2C=CC=C3C=CC4=CC5=C(C=CC=C5)C(=C1O)C4=C32
EC numbers: 1.3.-.-

The same reaction in each source database:
- KEGG R09216: Benzo[a]pyrene-cis-11,12-dihydrodiol <=> 11,12-Dihydroxybenzo[a]pyrene
- ModelSEED rxn16078 (R09216): Benzo[a]pyrene-cis-11,12-dihydrodiol = 2 H+ + 11,12-Dihydroxybenzo[a]pyrene
